# SERPINB4
Organism: Homo sapiens
Identifier: P48594
Protein name: Serpin B4

Regulation collected from pathway and interaction resources:
- Binding partners, no direction known: CTSS [HPRD, SPIKE; PMID 10852705, 16189514]

Intercellular roles and location: ecm, extracellular, intracellular, transmembrane